NirE (nirE, PA0510); also called nirE

Organism: Pseudomonas aeruginosa PAO1
Location: Cytoplasmic
General function: oxidation-reduction process, porphyrin-containing compound biosynthetic process, metabolic process, coenzyme biosynthetic process, anaerobic respiration, heme biosynthetic process
Specific function: precorrin-2 dehydrogenase activity, methyltransferase activity, methyltransferase activity

Gene Ontology
Function: precorrin-2 dehydrogenase activity; methyltransferase activity; methyltransferase activity
Process: oxidation-reduction process; porphyrin-containing compound biosynthetic process; metabolic process; coenzyme biosynthetic process; anaerobic respiration; heme biosynthetic process